Pathway figure: Transcriptome Analysis and Identification of Sesquiterpene Synthases in Liverwort Jungermannia exsertifolia
Paper: Transcriptome Analysis and Identification of Sesquiterpene Synthases in Liverwort Jungermannia exsertifolia. Xiaoguang Yan, et al. Bioengineering (Basel). 2023 May;10(5). PMC10215318, F7
Text mining of the figure suggests these Homo sapiens genes: SERPINA3, CTSL, NLN, SLC16A1, MCAT, MCPH1, HMGA1, CXCL9, CMPK1, GNB1, PAFAH1B1, YWHAE, SF3B1, TET2, ASXL1, PMVK, MUC1, MLYCD, GATA3, FDPS, MSX2

Caption: Metabolic pathway for the biosynthesis of sesquiterpenes in Jungermannia exsertifolia
